Reaction: pristanoyl-CoA + H2O = H(+) + 2,6,10,14-tetramethylpentadecanoate + CoA
Mass and charge balanced.

The same reaction in each source database:
- BiGG: Coenzyme A + H+ + Pristanic acid = H2O H2O + Pristanoyl-CoA; 2,6,10,14-tetramethylpentadecanoyl-CoA
- Rhea: pristanoyl-CoA + H2O = 2,6,10,14-tetramethylpentadecanoate + CoA + H(+)
- SABIO-RK: H2O + Pristanoyl-CoA = Coenzyme A + Pristanate
- VMH: Water + pristanoyl coa => h + Coenzyme A + pristanic acid

Names: Peroxisomal acyl-CoA thioesterase
EC numbers: 3.1.2
Source identifiers: BiGG PTE3x, Rhea 40415, SABIO-RK 12485, VMH PTE3x
MetaNetX MNXR127570
